A compound

[Properties]
- Formula: C12H22O2
- Exact mass: 198.1620
- Mol weight: 198.30

[Pathways]
- Quorum sensing (map02024)

The compound described above: cis-2-Dodecenoic acid
KEGG compound C21202
Also called: BDSF

[Cross-references]
- CAS: 55928-65-9
- PubChem: 316933500
- PDB-CCD: GEY[PDBj]
